20alpha,22beta-Dihydroxycholesterol (cpd03275) in ModelSEED biochemistry

formula C27H46O3, charge 0, mass 418.0; SMILES CC(C)CC[C@@H](O)C(C)(O)[C@H]1CC[C@H]2[C@@H]3CC=C4C[C@@H](O)CC[C@]4(C)[C@H]3CC[C@]12C; InChIKey ISBSSBGEYIBVTO-TYKWNDPBSA-N

Synonyms: (20R,22R)-dihydroxycholesterol; (20R,22R)-20,22-Dihydroxycholesterol; (20R,22R)-20,22-dihydroxycholesterol; (22R)-20alpha,22-Dihydroxycholesterol; (22R)-cholest-5-ene-3beta,20,22-triol; 20,22-Dihydroxycholesterol; 20-a-22-b-dihydroxycholesterol; 20alpha,22R-Dihydroxycholesterol

KEGG C05501; MetaCyc 20A-20B-DIHYDROXY-CHOLESTEROL; ChEBI 1294

Formed in:
- NADPH + O2 + H+ + 20alpha-Hydroxycholesterol => H2O + NADP + 20alpha,22beta-Dihydroxycholesterol (rxn03321, EC 1.14.15.6)
- NADPH + O2 + H+ + 22beta-Hydroxycholesterol => H2O + NADP + 20alpha,22beta-Dihydroxycholesterol (rxn03322, EC 1.14.15.6)
- O2 + 2 H+ + 20alpha-Hydroxycholesterol + 2 Reduced adrenodoxin <=> H2O + 20alpha,22beta-Dihydroxycholesterol + 2 Oxidized adrenodoxin (rxn11627, EC 1.14.15.6)
- O2 + 2 H+ + 22beta-Hydroxycholesterol + 2 Reduced adrenodoxin <=> H2O + 20alpha,22beta-Dihydroxycholesterol + 2 Oxidized adrenodoxin (rxn11628, EC 1.14.15.6)
- O2 + 2 H+ + 22beta-Hydroxycholesterol + 2 Reduced-adrenal-ferredoxins <=> H2O + 20alpha,22beta-Dihydroxycholesterol + 2 Oxidized-adrenal-ferredoxins (rxn44534)
Consumed in:
- O2 + 20alpha,22beta-Dihydroxycholesterol <=> Pregnenolone + Isohexanal (rxn06536, EC 1.14.15.6)
- O2 + 2 H+ + 20alpha,22beta-Dihydroxycholesterol + 2 Reduced adrenodoxin <=> 2 H2O + Pregnenolone + Isohexanal + 2 Oxidized adrenodoxin (rxn11583, EC 1.14.15.6)
- NADPH + O2 + H+ + 20alpha,22beta-Dihydroxycholesterol => 2 H2O + NADP + Pregnenolone + Isohexanal (rxn26970, EC 1.14.15.6)
- O2 + 2 H+ + 20alpha,22beta-Dihydroxycholesterol + 2 Reduced-adrenal-ferredoxins <=> 2 H2O + Pregnenolone + Isohexanal + 2 Oxidized-adrenal-ferredoxins (rxn42244)